A KEGG ortholog group

[Diseases]
  Oocyte/zygote/embryo maturation arrest (H01897)

[Functional classification]
  KEGG Orthology (KO) > Brite Hierarchies > Protein families: genetic information processing > Membrane trafficking
  Membrane trafficking > Exocytosis > Calcium ion-dependent exocytosis > Acrosomal exocytosis proteins

This ortholog is zona pellucida sperm-binding protein 2.
KEGG ortholog K19927
Symbol: ZP2

[Genes in model organisms]
  Homo sapiens (human): ZP2
  Mus musculus (house mouse): Zp2
  Rattus norvegicus (rat): Zp2

[References]
  Burkart AD et al. Ovastacin, a cortical granule protease, cleaves ZP2 in the zona pellucida to prevent polyspermy. J Cell Biol 197:37-44 (2012) doi:10.1083/jcb.201112094
